# HOMOGALACTURONAN_DEGRADATION

Organism: Arabidopsis thaliana
Source: PlantGSEA

homogalacturonan degradation

Genes (83):
- ADPG1 (Pectin lyase-like superfamily protein)
- AT1G02810 (Plant invertase/pectin methylesterase inhibitor superfamily)
- AT1G05310 (Pectin lyase-like superfamily protein)
- AT1G05650 (Pectin lyase-like superfamily protein)
- AT1G05660 (Pectin lyase-like superfamily protein)
- AT1G11370 (Pectin lyase-like superfamily protein)
- AT1G11590 (Plant invertase/pectin methylesterase inhibitor superfamily)
- AT1G23200 (Plant invertase/pectin methylesterase inhibitor superfamily)
- AT1G56710 (Pectin lyase-like superfamily protein)
- AT1G65570 (Pectin lyase-like superfamily protein)
- AT1G70500 (Pectin lyase-like superfamily protein)
- AT1G80170 (Pectin lyase-like superfamily protein)
- AT2G19150 (Pectin lyase-like superfamily protein)
- AT2G26440 (Plant invertase/pectin methylesterase inhibitor superfamily)
- AT2G26450 (Plant invertase/pectin methylesterase inhibitor superfamily)
- AT2G36700 (Pectin lyase-like superfamily protein)
- AT2G36710 (Pectin lyase-like superfamily protein)
- AT2G43860 (Pectin lyase-like superfamily protein)
- AT2G43880 (Pectin lyase-like superfamily protein)
- AT2G45220 (Plant invertase/pectin methylesterase inhibitor superfamily)
- AT2G47280 (Pectin lyase-like superfamily protein)
- AT2G47550 (Plant invertase/pectin methylesterase inhibitor superfamily)
- AT3G05610 (Plant invertase/pectin methylesterase inhibitor superfamily)
- AT3G05620 (Plant invertase/pectin methylesterase inhibitor superfamily)
- AT3G06830 (Plant invertase/pectin methylesterase inhibitor superfamily)
- AT3G10720 (Plant invertase/pectin methylesterase inhibitor superfamily)
- AT3G15720 (Pectin lyase-like superfamily protein)
- AT3G17060 (Pectin lyase-like superfamily protein)
- AT3G24130 (Pectin lyase-like superfamily protein)
- AT3G27980 (Plant invertase/pectin methylesterase inhibitor superfamily)
- AT3G43270 (Plant invertase/pectin methylesterase inhibitor superfamily)
- AT3G47400 (Plant invertase/pectin methylesterase inhibitor superfamily)
- AT3G49220 (Plant invertase/pectin methylesterase inhibitor superfamily)
- AT3G60730 (Plant invertase/pectin methylesterase inhibitor superfamily)
- AT4G02300 (Plant invertase/pectin methylesterase inhibitor superfamily)
- AT4G02320 (Plant invertase/pectin methylesterase inhibitor superfamily)
- AT4G03930 (Plant invertase/pectin methylesterase inhibitor superfamily)
- AT4G15980 (Plant invertase/pectin methylesterase inhibitor superfamily)
- AT4G18180 (Pectin lyase-like superfamily protein)
- AT4G33230 (Plant invertase/pectin methylesterase inhibitor superfamily)
- AT4G35670 (Pectin lyase-like superfamily protein)
- AT5G04960 (Plant invertase/pectin methylesterase inhibitor superfamily)
- AT5G04970 (Plant invertase/pectin methylesterase inhibitor superfamily)
- AT5G07410 (Pectin lyase-like superfamily protein)
- AT5G07420 (Pectin lyase-like superfamily protein)
- AT5G07430 (Pectin lyase-like superfamily protein)
- AT5G09760 (Plant invertase/pectin methylesterase inhibitor superfamily)
- AT5G17200 (Pectin lyase-like superfamily protein)
- AT5G18990 (Pectin lyase-like superfamily protein)
- AT5G19730 (Pectin lyase-like superfamily protein)
- AT5G20860 (Plant invertase/pectin methylesterase inhibitor superfamily)
- AT5G26810 (Pectin lyase-like superfamily protein)
- AT5G27530 (Pectin lyase-like superfamily protein)
- AT5G27870 (Plant invertase/pectin methylesterase inhibitor superfamily)
- AT5G49180 (Plant invertase/pectin methylesterase inhibitor superfamily)
- AT5G51490 (Plant invertase/pectin methylesterase inhibitor superfamily)
- AT5G51500 (Plant invertase/pectin methylesterase inhibitor superfamily)
- AT5G61680 (Pectin lyase-like superfamily protein)
- AT5G64640 (Plant invertase/pectin methylesterase inhibitor superfamily)
- ATPMEPCRB (Plant invertase/pectin methylesterase inhibitor superfamily)
- ATPMEPCRC (pectinesterase family protein)
- ATPMEPCRD (Plant invertase/pectin methylesterase inhibitor superfamily)
- PE11 (pectinesterase 11)
- PGA4 (polygalacturonase 4)
- PGAZAT (polygalacturonase ADPG2-like protein)
- PME1 (pectin methylesterase 1)
- PME2 (pectin methylesterase 2)
- PME3 (pectin methylesterase 3)
- PME31 (pectin methylesterase 31)
- PME38 (pectin methylesterase 38)
- PME44 (pectin methylesterase 44)
- PME5 (Pectin lyase-like superfamily protein)
- PME61 (pectin methylesterase 61)
- PME7 (pectin methylesterase 7)
- PMEPCRA (methylesterase PCR A)
- PMEPCRF (pectin methylesterase PCR fragment F)
- PPME1 (Pectin lyase-like superfamily protein)
- QRT1 (Pectin lyase-like superfamily protein)
- QRT3 (Pectin lyase-like superfamily protein)
- RHS12 (root hair specific 12)
- VGD1 (Plant invertase/pectin methylesterase inhibitor superfamily)
- VGDH1 (Plant invertase/pectin methylesterase inhibitor superfamily)
- VGDH2 (VANGUARD-like protein)

Collection: other
